Ortholog: noroxomaritidine synthase
KEGG ortholog K21208
Symbol: CYP96T1
EC: 1.14.19.50, 1.14.19.-

## Reactions catalysed
  4'-O-Methylnorbelladine + [Reduced NADPH---hemoprotein reductase] + Oxygen <=> N-Demethylnarwedine + [Oxidized NADPH---hemoprotein reductase] + 2 H2O (R08440)
  4'-O-Methylnorbelladine + [Reduced NADPH---hemoprotein reductase] + Oxygen <=> (4aS,10bR)-Noroxomaritidine + [Oxidized NADPH---hemoprotein reductase] + 2 H2O (R11482)
  4'-O-Methylnorbelladine + [Reduced NADPH---hemoprotein reductase] + Oxygen <=> (4aR,10bS)-Noroxomaritidine + [Oxidized NADPH---hemoprotein reductase] + 2 H2O (R11483)

## Pathways
  Isoquinoline alkaloid biosynthesis (map00950)
  Biosynthesis of secondary metabolites (map01110)

## Functional classification
  KEGG Orthology (KO) > Brite Hierarchies > Protein families: metabolism > Cytochrome P450
  Enzymes > 1. Oxidoreductases > 1.14  Acting on paired donors, with incorporation or reduction of molecular oxygen > 1.14.19  With oxidation of a pair of donors resulting in the reduction of O2 to two molecules of water > 1.14.19.50  noroxomaritidine synthase
  Cytochrome P450 > Cytochrome P450, plant type > CYP96 family

## References
  Kilgore MB et al. CYP96T1 of Narcissus sp. aff. pseudonarcissus Catalyzes Formation of the Para-Para' C-C Phenol Couple in the Amaryllidaceae Alkaloids. Front Plant Sci 7:225 (2016) doi:10.3389/fpls.2016.00225
